Possible Homo sapiens genes, matched automatically to the figure's text: MAPK13, MAPK3, MAPK8, MAPK1, MAPK10, SNW1, TG, MAPK12, MAPK9, MAPK11, MAPK14

Caption: Model for the potential role of the HOG and PKC-MPK pathways in regulating cell wall biosynthesis. The HOG pathway is required for Golgi localization of Mnn1-s, controls the distribution of Mnn1p between early and late Golgi compartments, and upregulates the activity of an exoglucanase, possibly in response to excess rigidity in the cell wall. Conversely, the PKC-MPK pathway is thought to sense a weakened cell wall and respond by upregulating the transcription of cell wall biosynthetic enzymes. See Discussion for additional details.
Paper: The High Osmolarity Glycerol Response (HOG) MAP Kinase Pathway Controls Localization of a Yeast Golgi Glycosyltransferase . Todd B. Reynolds, et al. J Cell Biol. 1998 Nov 16;143(4):935-946. PMC2132948, F8
Pathway figure: The potential role of the HOG and PKC-MPK pathways in regulating cell wall biosynthesis
